Increase, Lipid droplet
Key event 2332, AOP-Wiki

Level of organisation: Cellular
Upstream events: Accumulation, Triglyceride; Increase, DGAT1
Downstream events: Increase, Fat mass; Increase, perilipin-2

Part of:
- Mineralocorticoid Receptor Activation Leading to Increased Body Mass Index (AOP 580, as key event)